Ortholog: NADPH2 dehydrogenase
KEGG ortholog K00354
EC: 1.6.99.1

Reactions catalysed:
Acceptor + NADPH + H+ <=> Reduced acceptor + NADP+ (R00282)

Functional classification:
KEGG Orthology (KO) > Not Included in Pathway or Brite > Unclassified: metabolism > Enzymes with EC numbers
Enzymes > 1. Oxidoreductases > 1.6  Acting on NADH or NADPH > 1.6.99  With unknown physiological acceptors > 1.6.99.1  NADPH dehydrogenase

Genes in model organisms:
Saccharomyces cerevisiae (budding yeast): OYE2, OYE3
Bacillus subtilis subsp. subtilis 168: yqjM
Schizosaccharomyces pombe (fission yeast): SPOM_SPAC5H10.04, SPOM_SPAC5H10.10

Cross-references:
COG: COG1012
GO: 0003959

References:
Fitzpatrick TB et al. Characterization of YqjM, an Old Yellow Enzyme homolog from Bacillus subtilis involved in the oxidative stress response. J Biol Chem 278:19891-7 (2003) doi:10.1074/jbc.M211778200
